Left side:
- citrate [citrate(3−)] (outside): CHEBI:16947; formula C6H5O7, charge -3; SMILES O=C([O-])CC(O)(CC(=O)[O-])C(=O)[O-]
- 3 x Na(+) [sodium(1+)] (outside): CHEBI:29101; formula Na, charge 1; SMILES [Na+]
Right side:
- citrate [citrate(3−)] (inside): CHEBI:16947; formula C6H5O7, charge -3; SMILES O=C([O-])CC(O)(CC(=O)[O-])C(=O)[O-]
- 3 x Na(+) [sodium(1+)] (inside): CHEBI:29101; formula Na, charge 1; SMILES [Na+]
Reaction SMILES (left to right): O=C([O-])CC(O)(CC(=O)[O-])C(=O)[O-].[Na+].[Na+].[Na+]>>O=C([O-])CC(O)(CC(=O)[O-])C(=O)[O-].[Na+].[Na+].[Na+]
Status: approved, transport across a membrane, chemically balanced.

Enzymes curated in Swiss-Prot (4 proteins, 4 organisms):
- Homo sapiens (Human): SLC13A2, Solute carrier family 13 member 2 (Q13183; experimental; PMID:38552027)
- Rattus norvegicus (Rat): Slc13a2, Solute carrier family 13 member 2 (P70545; experimental; PMID:9694847)
- Mus musculus (Mouse): Slc13a2, Solute carrier family 13 member 2 (Q9ES88; by similarity)
- Oryctolagus cuniculus (Rabbit): SLC13A2, Solute carrier family 13 member 2 (Q28615; by similarity)

Literature: PMID:6859260, PMID:9694847

These participants make up RHEA:72195: citrate(out) + 3 Na(+)(out) = citrate(in) + 3 Na(+)(in)
